# CRTC2
Type: protein
Organism: Homo sapiens
Identifier: Q53ET0
Protein name: CREB-regulated transcription coactivator 2

Curated causal relations that act on it:
1. metformin (chemical) down-regulates CRTC2 (indirect).
  Evidence (PMID 16308421; Homo sapiens): It has been proposed that metformin stimulates crtc2 phosphorylation in response to metabolic signals such as energy stress through the lkb1-ampk/sik1 pathways, which promotes binding to 14-3-3 proteins, thereby sequestering crtc2 from the nucleus to the cytoplasm
  Evidence (PMID 20577053; Homo sapiens): It has been proposed that metformin stimulates crtc2 phosphorylation in response to metabolic signals such as energy stress through the lkb1-ampk/sik1 pathways, which promotes binding to 14-3-3 proteins, thereby sequestering crtc2 from the nucleus to the cytoplasm
2. AMPK (complex: PRKAB2, PRKAG1, PRKAA2, PRKAA1, PRKAG3, PRKAG2, PRKAB1) down-regulates CRTC2 by phosphorylation at Ser170 (PSALNRTsSDSALHT), Ser171 (SALNRTSsDSALHTS).
  Evidence (PMID 21892142; Homo sapiens): Collectively, these findings suggest ampk suppresses glucose production through two transcriptional effects:reduced expression of creb targets via crtc inactivation and reduced expression of foxo target genes via class iia hdac inactivation
  Evidence (PMID 20577053; Mus musculus, hepatocyte): Phosphorylation on the ser171 residue of crtc2 by ampk and ampk-related kinases, including the salt-inducible kinases (siks), is critical for determining the activity, cellular localization, and degradation of crtc2
3. PRKAA1 (5'-AMP-activated protein kinase catalytic subunit alpha-1) down-regulates CRTC2 by phosphorylation at Ser170 (PSALNRTsSDSALHT); acting in AMPK.
  Evidence (PMID 21892142; Homo sapiens): Collectively, these findings suggest ampk suppresses glucose production through two transcriptional effects:reduced expression of creb targets via crtc inactivation and reduced expression of foxo target genes via class iia hdac inactivation
4. PRKAA2 (5'-AMP-activated protein kinase catalytic subunit alpha-2) down-regulates CRTC2 by phosphorylation at Ser171 (SALNRTSsDSALHTS); acting in AMPK.
  Evidence (PMID 20577053; Homo sapiens): Phosphorylation on the ser171 residue of crtc2 by ampk and ampk-related kinases, including the salt-inducible kinases (siks), is critical for determining the activity, cellular localization, and degradation of crtc2
  Evidence (PMID 16308421; Homo sapiens): Phosphorylation on the ser171 residue of crtc2 by ampk and ampk-related kinases, including the salt-inducible kinases (siks), is critical for determining the activity, cellular localization, and degradation of crtc2
  Evidence (PMID 16148943; Homo sapiens): Phosphorylation on the ser171 residue of crtc2 by ampk and ampk-related kinases, including the salt-inducible kinases (siks), is critical for determining the activity, cellular localization, and degradation of crtc2
5. SIK1 (Serine/threonine-protein kinase SIK1) down-regulates the activity of CRTC2 by phosphorylation at Ser348 (PSLQSSLsNPNLQAS), Ser70 (RSSHYGGsLPNVNQI).
  Evidence (PMID 16306228; Homo sapiens, HeLa cell): We found that QSK and SIK phosphorylated TORC2 at Ser171 as well as at least two additional residues, namely Ser70 and Ser348 QIK also phosphorylates the CREB co-activator TORC2, in unstimulated cells, to sequester it in the cell cytoplasm, thereby inhibiting CREB-dependent gene-expression
6. SIK1 (Serine/threonine-protein kinase SIK1) down-regulates CRTC2 by phosphorylation at Ser171 (SALNRTSsDSALHTS).
  Evidence (PMID 16817901; Homo sapiens): These results suggested that sik1 could phosphorylate all torcs and thereby repress their transactivation activities.
7. SIK2 (Serine/threonine-protein kinase SIK2) down-regulates CRTC2 by phosphorylation at Ser171 (SALNRTSsDSALHTS).
  Evidence (PMID 20577053; Homo sapiens): Phosphorylation on the ser171 residue of crtc2 by ampk and ampk-related kinases, including the salt-inducible kinases (siks), is critical for determining the activity, cellular localization, and degradation of crtc2
  Evidence (PMID 16308421; Homo sapiens): Phosphorylation on the ser171 residue of crtc2 by ampk and ampk-related kinases, including the salt-inducible kinases (siks), is critical for determining the activity, cellular localization, and degradation of crtc2
8. SIK3 (Serine/threonine-protein kinase SIK3) down-regulates the activity of CRTC2 by phosphorylation at Ser348 (PSLQSSLsNPNLQAS), Ser70 (RSSHYGGsLPNVNQI), Ser171 (SALNRTSsDSALHTS).
  Evidence (PMID 16306228; Homo sapiens, HeLa cell): We found that QSK and SIK phosphorylated TORC2 at Ser171 as well as at least two additional residues, namely Ser70 and Ser348 QIK also phosphorylates the CREB co-activator TORC2, in unstimulated cells, to sequester it in the cell cytoplasm, thereby inhibiting CREB-dependent gene-expression
9. DCX DET1-COP1 (complex: RBX1, CUL4A, DDB1, DET1, COP1) destabilizes CRTC2 by ubiquitination at Lys212 (LDGEMDPkVPAIEEN), Lys629 (DSSPGFSkEIAAALA).
  Evidence (PMID 17805301; Homo sapiens, HEK-293 cell): In the presence of relevant cofactors (DDB1, DET1), COP1 promoted the ubiquitination of wild-type but not COP1-interaction defective VP/AA TORC2 (Fig. 3e). COP1 also stimulated the ubiquitination of TORC2(K213R) but had no effect on TORC2(K628R), suggesting an important role for Lys 628 in this regard (Fig. 3e). We performed mass spectrometry studies to characterize residues in TORC2 that undergo COP1-mediated ubiquitination. This analysis revealed one major (Lys 628) and one minor (Lys 213) site on TORC2
10. TRAF6 (TNF receptor-associated factor 6) down-regulates the quantity of CRTC2 by ubiquitination.
  Evidence (PMID 27990298; Homo sapiens): Consistently, TRAF6 reduced G6pase gene expression or reporter activity induced by wild-type CRTC1 and CRTC2 but not TRAF6-interaction-defective CRTC1 and CRTC2 (XREF_FIG and XREF_SUPPLEMENTARY). Indeed, TRAF6, the E3 ubiquitin ligase activated by IL-1beta associates with and ubiquitinates CRTC2.